Organism: Cryptosporidium muris RN66
Source: Library of Apicomplexan Metabolic Pathways (LAMP)

Enzymes:
- UDP-glucose 6-dehydrogenase; EC Number: 1.1.1.22; Gene id: CMU_024830
- Phosphorylase; EC Number: 2.4.1.1; Gene id: CMU_007410
- Starch synthase; EC Number: 2.4.1.11; Gene id: CMU_041190
- Bifunctional trehalose-6-phosphate synthase/trehalose phosphatase; EC Number: 2.4.1.15; 3.1.3.12; Gene id: CMU_011430
- 1,4-alpha-glucan branching enzyme; EC Number: 2.4.1.18; Gene id: CMU_016020
- 1,4-alpha-glucan branching enzyme; EC Number: 2.4.1.18; Gene id: CMU_017010
- 1,4-alpha-glucan branching enzyme; EC Number: 2.4.1.18; Gene id: CMU_031350
- Bifunctional 4-alpha-glucanotransferase/amylo-alpha-1,6-glucosidase; EC Number: 2.4.1.25; 3.2.1.33; Gene id: CMU_027340
- Hexokinase; EC Number: 2.7.1.1; Gene id: CMU_017060
- UTP-glucose-1-phosphate uridylyltransferase; EC Number: 2.7.7.9; Gene id: CMU_012960
- UTP-glucose-1-phosphate uridylyltransferase; EC Number: 2.7.7.9; Gene id: CMU_033870
- UDP-glucuronate decarboxylase; EC Number: 4.1.1.35; Gene id: CMU_036770
- UDP-glucose 4-epimerase; EC Number: 5.1.3.2; Gene id: CMU_017660
- Glucose-6-phosphate isomerase; EC Number: 5.3.1.9; Gene id: CMU_003240
- Phosphoglucomutase; EC Number: 5.4.2.2; Gene id: CMU_003300
- Phosphoglucomutase; EC Number: 5.4.2.2; Gene id: CMU_003310

Pathway name: Starch metabolism

The pathway of starch metabolism is a metabolic capability which is present in Coccidia including Cryptosporidia and absent in Plasmodium and Piroplasma species. The Coccidian parasites such as Toxoplasma gondii and Neospora caninum also possess a branch of galactose metabolism, which is absent in Cryptosporidia. Therefore, the starch and galactose metabolism pathway of T. gondii is shortened to starch metabolism for Cryptosporidium species.
Coccidian parasites including Cryptosporidium species can store energy in the form of polysaccharides. Unlike Plasmodium, these parasites can store carbohydrates in polysaccharide granules. This can be due to the differences in life cycle stages when compared to other apicomplexans and the stress they undergo during sporozoite stage in the external environment. The bradyzoite and sporozoite forms of Coccidians T. gondii and Eimeria tenella store carbohydrates in the form of ‘floridean starch’, a variant of amylopectin which has only been found in red algae previously. It has also been shown that T. gondii and E. tenella prefers UDP-glucose than ADP-glucose as substrate [1, 2]. The gene for bifunctional trehalose phosphate synthase/trehalose phosphatase enzyme was predicted on all Coccidia species and its expression was experimentally confirmed in Cryptosporidium parvum oocysts. It is also suggested as a novel drug target as it is absent in animals [3]. Analysis of the Cryptosporidium genomes also shows that they possess the genes for the enzymes UDP-glucose 6-dehydrogenase and UDP-glucuronate decarboxylase and it is suggestive of their ability to produce UDP-xylose.

Sources and fates of metabolites:
- substrate alpha-D-Glucose-6P, from Glycolysis
- product alpha-D-Glucose, used in Glycolysis
- substrate alpha-D-Glucose-1P, from Glycolysis
- product beta-D-Fructose, used in Mannose and fructose metabolism
- substrate beta-D-Fructose-6P, from Glycolysis
- product Trehalose, used in ?
- substrate Maltose, from Host?
- product UDP-D-Xylose, used in ?
